Pathway figure: Celecoxib attenuated ZD-promoted tumorigenesis through suppressing inflammations
Paper: Celecoxib alleviates zinc deficiency-promoted colon tumorigenesis through suppressing inflammation. Xiaolong Yin, et al. Aging (Albany NY). 2021 Mar 31;13(6):8320-8334. PMC8034938, Figure 7
Possible Homo sapiens genes, matched automatically to the figure's text: IL16, PI3, CTNNB1, CXCL5, CXCL2

Caption: Celecoxib attenuated ZD-promoted tumorigenesis through suppressing inflammations. The potential signaling pathway was summarized.
